Organism: Homo sapiens
Category: Metabolite Pathway / Drug Action

Compounds and other labels in the diagram
Spirapril

Pathway: Spirapril Drug Metabolism Action Pathway (SMP0143722, PW145390)